Schematic diagram shows how ISH inhibits osteoclastogenesis by suppressing the NFKB and MAPK pathways
Isoschaftoside Inhibits Osteoclastogenesis by Suppressing the NF-κB and MAPK Pathways. Jangmi Yun, et al. Biomol Ther (Seoul). 2026 Jul 1;34(4). PMC13324482, F5

Schematic diagram shows how ISH inhibits osteoclastogenesis by suppressing the NF-κB and MAPK pathways. RANK, Receptor activator of the NF-κB; RANKL, Receptor activator of the NF-κB ligand; TRAF6, Tumor necrosis factor receptor-associated factor 6; MAPK, Mitogen-activated protein kinase; TAK1, Transforming growth factor-beta-activated kinase 1; ERK, Extracellular signal-regulated kinase; JNK, c-Jun N-terminal kinase; IκB, Inhibitor of nuclear factor kappa B; NFATc1, Nuclear factor activated T-cells 1; TRAP, Tartrate-resistant acid phosphatase

Possible Homo sapiens genes, matched automatically to the figure's text: TRAF6, NFATC1, COMA
